Reaction: a 11-methyl-3-oxododecanoyl-[acp] + H(+) + NADPH = a (3R)-3-hydroxy-11-methyldodecanoyl-[acp] + NADP(+)
Mass and charge balanced.
Compounds:
- a 11-methyl-3-oxododecanoyl-[acp] (MNXM1133780; metacycM:11-Methyl-3-Oxododecanoyl-ACPs), C27H47N3O10PS*2, charge -1, SMILES [*]N[C@@H](COP(=O)([O-])OCC(C)(C)[C@@H](O)C(=O)NCCC(=O)NCCSC(=O)CC(=O)CCCCCCCC(C)C)C([*])=O
- H(+) (MNXM1; mnx:PROTON), H, charge 1, SMILES [H+]
- NADPH (MNXM738702; chebi:57783), C21H26N7O17P3, charge -4, SMILES NC(=O)C1=CN([C@@H]2O[C@H](COP(=O)([O-])OP(=O)([O-])OC[C@H]3O[C@@H](N4C=NC5=C4N=CN=C5N)[C@H](OP(=O)([O-])[O-])[C@@H]3O)[C@@H](O)[C@H]2O)C=CC1
- a (3R)-3-hydroxy-11-methyldodecanoyl-[acp] (MNXM1133865; metacycM:3-Hydroxy-11-Methyldodecanoyl-ACPs), C27H49N3O10PS*2, charge -1, SMILES [*]N[C@@H](COP(=O)([O-])OCC(C)(C)[C@@H](O)C(=O)NCCC(=O)NCCSC(=O)C[C@H](O)CCCCCCCC(C)C)C([*])=O
- NADP(+) (MNXM5; chebi:58349), C21H25N7O17P3, charge -3, SMILES NC(=O)C1=CC=C[N+]([C@@H]2O[C@H](COP(=O)([O-])OP(=O)([O-])OC[C@H]3O[C@@H](N4C=NC5=C4N=CN=C5N)[C@H](OP(=O)([O-])[O-])[C@@H]3O)[C@@H](O)[C@H]2O)=C1

The same reaction in each source database:
- MetaCyc: a (3R)-3-hydroxy-11-methyldodecanoyl-[acp] + NADP+ <= a 11-methyl-3-oxododecanoyl-[acp] + NADPH + H+

Names: 3-oxoacyl-[acyl-carrier-protein] reductase
EC numbers: 1.1.1.100 (3-oxoacyl-[acyl-carrier-protein] reductase)
Source identifiers: MetaCyc RXN-21660
MetaNetX MNXR193307
